# MAPKAPK3

Organism: Rattus norvegicus
Source: iPTMnet
Note: the organism is that of the substrates

Substrates (phosphorylation sites) (1):
- Hspb1 (heat shock protein family B (small) member 1): S15 (UniProt); S86 (UniProt); PMID 22673903, 16641100
